MNXR109056: salutaridinol:NADP+ 7-oxidoreductase

Reaction: H(+) (MNXM1) + salutaridine (MNXM2280) + NADPH (MNXM738702) = NADP(+) (MNXM5) + salutaridinol (MNXM732799)
Mass and charge balanced.
Compounds:
- H(+) (MNXM1; mnx:PROTON), H, charge 1, SMILES [H+]
- salutaridine (MNXM2280; metacycM:SALUTARIDINE), C19H22NO4, charge 1, SMILES COC1=C[C@]23CC[NH+](C)[C@H](CC4=C2C(O)=C(OC)C=C4)C3=CC1=O
- NADPH (MNXM738702; chebi:57783), C21H26N7O17P3, charge -4, SMILES NC(=O)C1=CN([C@@H]2O[C@H](COP(=O)([O-])OP(=O)([O-])OC[C@H]3O[C@@H](N4C=NC5=C4N=CN=C5N)[C@H](OP(=O)([O-])[O-])[C@@H]3O)[C@@H](O)[C@H]2O)C=CC1
- NADP(+) (MNXM5; chebi:58349), C21H25N7O17P3, charge -3, SMILES NC(=O)C1=CC=C[N+]([C@@H]2O[C@H](COP(=O)([O-])OP(=O)([O-])OC[C@H]3O[C@@H](N4C=NC5=C4N=CN=C5N)[C@H](OP(=O)([O-])[O-])[C@@H]3O)[C@@H](O)[C@H]2O)=C1
- salutaridinol (MNXM732799; metacycM:SALUTARIDINOL), C19H24NO4, charge 1, SMILES COC1=CC=C2C[C@@H]3C4=C[C@H](O)C(OC)=C[C@]4(CC[NH+]3C)C2=C1O
EC numbers: 1.1.1.248 (salutaridine reductase (NADPH))

The same reaction in each source database:
- KEGG R04697 (salutaridinol:NADP+ 7-oxidoreductase): Salutaridinol + NADP+ <=> Salutaridine + NADPH + H+
- MetaCyc 1.1.1.248-RXN: NADP+ + salutaridinol <=> H+ + NADPH + salutaridine
- Rhea 10108: (7S)-salutaridinol + NADP(+) = salutaridine + NADPH + H(+)
- ModelSEED rxn03213 (salutaridinol:NADP+ 7-oxidoreductase; R04697; salutaridine reductase (NADPH)): NADP + Salutaridinol = NADPH + H+ + Salutaridine
